Compound: Mycinamicin VIII
KEGG compound C15684

[Properties]
  Formula: C29H47NO6
  Exact mass: 505.3403
  Mol weight: 505.69
  Sequence: 0 Mtk  1 Mtd  2 Mad  3 Man  4 Mte  5 Mtk  6 Mtd  7 Man
  Type: PK
  Organism: Micromonospora griseorubida
  Gene: 0-2 mycAI [UP:Q83WF0]; 3 mycAII [UP:Q83WE9]; 4-5 mycAIII [UP:Q83WE8]; 6 mycAIV [UP:Q83WE7]; 7 mycAV [UP:Q83WE6]

[Reactions]
  Mycinamicin VIII + NADPH + Oxygen + H+ <=> Mycinamicin VII + NADP+ + H2O (R10875, EC 1.14.13.-)
  dTDP-D-desosamine + Protomycinolide IV <=> Mycinamicin VIII + dTDP (R10876, EC 2.4.1.-)

[Pathways]
  Biosynthesis of 12-, 14- and 16-membered macrolides (map00522)
  Metabolic pathways (map01100)
  Biosynthesis of secondary metabolites (map01110)

[Modules]
  Mycinamicin biosynthesis, malonyl-CoA + methylmalonyl-CoA => protomycinolide IV => mycinamicin II (M00934)

[Classification]
  Lipids > PK  Polyketides > PK04 Macrolides and lactone polyketides

[Cross-references]
  PubChem: 47205010
  ChEBI: 80020
  KNApSAcK: C00017560
  NIKKAJI: J2.795.750A
